Alditol 6-phosphate
KEGG compound C02810
Also called: Hexitol 1-phosphate

Properties:
* Formula: C6H15O9P
* Exact mass: 262.0454
* Mol weight: 262.1517

Comment:
* Generic compound in reaction hierarchy
* D-Mannitol 1-phosphate
* Sorbitol 6-phosphate
* D-Galactitol 6-phosphate

Cross-references:
* PubChem: 5760
* ChEBI: 35375
* NIKKAJI: J2.739.720D
